dme-miR-317-3p
Drosophila melanogaster, miRTarBase

Content: experimentally tested microRNA to target interactions; genes are those of the organism named

Tested and not found to be a functional target (1):
- yellow-c (yellow-c): Luciferase reporter assay; PMID 15738385
